Candidate Homo sapiens genes, from OCR of the figure and alias matching: SMN1, HMOX1, LARGE1

Caption: HO-1 upregulates EET and PGC1α to increase mitochondrial biogenesis and integrity, which inhibits FAS and adiposity. Additionally, HO-1 has been shown to translocate to the nucleus and upregulate transcription factors to reduce insulin resistance and adiposity and increase metabolic function, although the exact mechanisms of this pathway have yet to be fully elucidated. HO-1 also promotes cardioprotective properties, shows improved kidney function and attenuates NAFLD and obesity.
Paper: HO-1 Overexpression and Underexpression: Clinical Implications. George S. Drummond, et al. Arch Biochem Biophys. ;673:108073-108073. PMC6748652, F6
Pathway figure: HO-1 upregulates EET and PGC1A to increase mitochondrial biogenesis and integrity, which inhibits FAS and adiposity
